Ferroptosis and Its Role in Chronic Diseases
Ferroptosis and Its Role in Chronic Diseases. Wenli Hu, et al. Cells. 2022 Jul;11(13):2040. PMC9265893, F3

Ferroptosis regulators and pathways in hepatocellular carcinoma (HCC) and colorectal cancer (CRC). Ferroptosis can be a negative regulator of HCC and CRC. Various compounds can inhibit HCC and CRC growth by inducing ferroptosis. The blue and green patterns correspond to regulators for HCC and CRC, respectively. Sorafenib induces HCC ferroptosis by inhibiting SLC7A11. Dihydroartemisinin (DHA) triggers HCC ferroptosis by activating unfolded protein response and upregulating CHAC1. Ketamine increases HCC ferroptosis by inhibiting GPX4. Haloperidol promotes ferroptosis via the increase of Fe2+ levels and lipid peroxidation in HCC. IMCA induces CRC ferroptosis by inhibiting SLC7A11. β-elemene and cetuximab combined treatment results in CRC ferroptosis by downregulating GPX4 and SLC7A11. Apatinib enhances CRC ferroptosis by up-regulating ELOVL6/ACSL4 signaling. Tagitinine C induces CRC ferroptosis via the up-regulation of the PERK-Nrf2-HO-1 signaling pathway. Cetuximab increases CRC ferroptosis by downregulating the Nrf2/HO-1 pathway. Cytoglobin increases CRC ferroptosis through the upregulation of p53 and YAP1.

Candidate Homo sapiens genes, from OCR of the figure and alias matching: MTOR, ELOVL6, ACSL4, GPX4, NDUFA13, STEAP3
